Flame Retardants
Larus argentatus, Comparative Toxicogenomics Database, MeSH D005411

Flame Retardants analog binds to protein:
- TTR (PMID 29283575)

Flame Retardants results in decreased expression of mRNA:
- TTR (PMID 18983098)
